MIR26A1 (microRNA 26a-1)
Signalling relations curated in SPIKE. Organism: Homo sapiens.

- Member of: mir-26a (family)